A KEGG ortholog group

Functional classification
KEGG Orthology (KO) > Brite Hierarchies > Protein families: genetic information processing > Chromosome and associated proteins
Chromosome and associated proteins > Eukaryotic type > Centromeric chromatin formation proteins > Kinetochore proteins > DASH complex

Name of this ortholog: DASH complex subunit DAD2
KEGG ortholog K11567
Symbol: DAD2, HSK1

Genes in model organisms
Saccharomyces cerevisiae (budding yeast): DAD2
Schizosaccharomyces pombe (fission yeast): dad2

References
Westermann S et al. Formation of a dynamic kinetochore- microtubule interface through assembly of the Dam1 ring complex. Mol Cell 17:277-90 (2005) doi:10.1016/j.molcel.2004.12.019
